Organism: Homo sapiens
Source: CORUM
Purification: coimmunoprecipitation
Reference: PMID 9346485

Subunits (3):
- CHUK (component of inhibitor of nuclear factor kappa B kinase complex): Inhibitor of nuclear factor kappa-B kinase subunit alpha
- IKBKB (inhibitor of nuclear factor kappa B kinase subunit beta): Inhibitor of nuclear factor kappa-B kinase subunit beta
- MAP3K14 (mitogen-activated protein kinase kinase kinase 14): Mitogen-activated protein kinase kinase kinase 14

Complex: CHUK-IKBKB-MAP3K14 complex
Functions: enzyme regulator activity; regulation of catalytic activity
